DLG1: innate immunity interactions
Curated in InnateDB. Organism: Homo sapiens.

- ADRB1 physically interacts with DLG1 (SAP97) (physical association). coimmunoprecipitation, epithelial cell, embryonic kidney cell line, PMID 24324269